A glycan

Properties
  Mass: 778.7
  Composition: (Gal)1 (GlcN)1 (LFuc)1 (Neu5Ac)1

The glycan described above: (Gal)1 (GlcN)1 (LFuc)1 (Neu5Ac)1
KEGG glycan G12403
